Pathway: coenzyme A biosynthesis
Organism: Francisella tularensis subsp. holarctica (strain FTNF002-00 / FTA)

Class: Cofactor biosynthesis

Sub-pathway: CoA from (R)-pantothenate
Step 4 of 5: Phosphopantetheine adenylyltransferase, gene coaD (FTA_1405), UniProt A7ND27, EC 2.7.7.3
  (R)-4'-phosphopantetheine + ATP + H(+) = 3'-dephospho-CoA + diphosphate [RHEA:19801]
  Cofactors: Mg(2+)
  Location: Cytoplasm
  Evidence for the pathway: by sequence model
